Pathway: N-acetylneuraminate degradation
Organism: Haemophilus ducreyi (strain 35000HP / ATCC 700724)

Class: Amino-sugar metabolism

Sub-pathway: D-fructose 6-phosphate from N-acetylneuraminate
Step 3 of 5: N-acetylmannosamine-6-phosphate 2-epimerase, gene nanE (HD_1852), UniProt Q7VKN0, EC 5.1.3.9
  an N-acyl-D-mannosamine 6-phosphate => an N-acyl-D-glucosamine 6-phosphate [RHEA:23932]
  aldehydo-N-acetyl-D-mannosamine 6-phosphate => N-acetyl-D-glucosamine 6-phosphate [RHEA:25257]
  Function: Epimerase involved in the degradation of sialic acid. Converts N-acetylmannosamine-6-phosphate (ManNAc-6-P) to N-acetylglucosamine-6-phosphate (GlcNAc-6-P).
  Evidence for the pathway: by sequence model
Step 5 of 5: Glucosamine-6-phosphate deaminase, gene nagB (HD_1847), UniProt Q7VKN1, EC 3.5.99.6
  alpha-D-glucosamine 6-phosphate + H2O = beta-D-fructose 6-phosphate + NH4(+) [RHEA:12172]
  Regulation: Allosterically activated by N-acetylglucosamine 6-phosphate (GlcNAc6P).
  Evidence for the pathway: by sequence model
